Gene cluster studied by experiment.
Organism: Streptococcus mutans UA159
Genome: NC_004350.2, 1459786-1467814
Loci: SMU_1535-SMU_1539 (SMU.1535-SMU.1539)
Evidence: qPCR
PMID: 33603728

Genes in order:

SMU_RS06970, 1-2397 (-): CAZyme, GT35
SMU_RS06975 (glgA), 2428-3858 (-): CAZyme, GT5
SMU_RS06980 (glgD), 3855-4988 (-): glucose-1-phosphate adenylyltransferase subunit GlgD
SMU_RS06985, 4978-6117 (-): glucose-1-phosphate adenylyltransferase
SMU_RS06990 (glgB), 6143-8029 (-): CAZyme, CBM48 + GH13_9

Name of this entry: starch biosynthesis locus of Streptococcus mutans UA159 (PUL0647).